Curated chemical-gene interactions, Comparative Toxicogenomics Database
Organism: organism not stated

The compound results in decreased activity of protein:
- GCG, GH, INS (PMID 18463367)

The compound results in increased activity of protein:
- SSTR2 (PMID 16954443)

Interactions in context:
- the compound binds to and results in increased activity of GH1 protein (PMID 9351990)
- the compound inhibits the reaction [Lipopolysaccharides results in increased secretion of TNF protein] (PMID 21692635)

Effects on cell and tissue processes:
- the compound results in increased apoptotic process, in Gastric Mucosa, Cell Line (PMID 15326367)
- SSTR3 protein affects the reaction [the compound results in increased apoptotic process], in Gastric Mucosa, Cell Line (PMID 15326367)
- the compound results in decreased cell population proliferation, in Gastric Mucosa, Cell Line (PMID 15326367)
- the compound results in decreased cell population proliferation, in Thymus Gland, Epithelial Cells, Cells, Cultured (PMID 10574152)
- SSTR3 protein affects the reaction [the compound results in decreased cell population proliferation], in Gastric Mucosa, Cell Line (PMID 15326367)
- the compound results in increased regulation of blood pressure, in Cardiovascular System (PMID 14727996)
- the compound results in increased vasoconstriction, in Mesenteric Arteries (PMID 17608776)

Compound: Octreotide (MeSH D015282)
